Organism: Homo sapiens

Ligands in cell-cell communication lists:
1. LSAMP (Limbic system-associated membrane protein): listed by Cellinker (via LIANA), NicheNet v2
2. NEGR1 (Neuronal growth regulator 1): listed by NicheNet v2
3. NTM (Neurotrimin): listed by NicheNet v2
4. [this receptor] (Opioid-binding protein/cell adhesion molecule): listed by NicheNet v2

Receptor: OPCML
Protein name: Opioid-binding protein/cell adhesion molecule